Pathway figure: Phosphatidylcholine (PC) metabolism and Alzheimer’s disease (AD)
Paper: Evidence of altered phosphatidylcholine metabolism in Alzheimer’s disease. Luke Whiley, et al. Neurobiol Aging. ;35(2):271-278. PMC5866043, F5

Caption: Phosphatidylcholine (PC) metabolism and Alzheimer’s disease (AD). This overview illustrates the major routes to PC biosynthesis, with an emphasis on steps involving choline-containing compounds and those that have been previously associated with the pathology of AD. Phosphatidate (phosphatidic acid [PA]) is synthesized endogenously from glycerol-3-phosphate in most tissues, and is a key signaling molecule and a precursor for other 1,2-diacylglycerophospholipids. PA is converted to 1,2-diacylglycerol (DAG), which is then fed into the CDP-choline Kennedy pathway to form PC (PC can also be formed in the liver from phosphatidylethanolamine [PE] in a multi-step pathway catalyzed by PE-methyl transferase). PC is subject to the action of a variety of phospholipases, 2 main families of which are the phospholipase D (PLD) and phospholipase A2 (PLA2): PLD enzymes hydrolyze PC to yield free choline (Ch) and PA, whereas PLA2 enzymes cleave acyl groups from the sn-2 position of PC to yield lysoPC.
